Sodium cloxacillin monohydrate
KEGG compound C14010
Also called: Cloxacillin sodium

## Properties
* Formula: C19H17ClN3O5S. Na. H2O
* Exact mass: 475.0581
* Mol weight: 475.88

## Comment
* Same as: D02231

## Cross-references
* CAS: 7081-44-9
* PubChem: 854251
* ChEBI: 34978
* NIKKAJI: J1.591.904C
